Increase, Oocyte apoptosis leads to Decrease of egg production and cummulative fecundity
Key event relationship 2400, AOP-Wiki
Upstream event: Increase, Oocyte apoptosis
Downstream event: Decrease of egg production and cummulative fecundity

Part of:
- Deposition of ionizing energy leads to population decline via impaired meiosis (AOP 396)